MNXR161761: Phospholipid: diacylglycerol acyltransferase (14:0/14:0/16:1(9Z))

Reaction: 1-20:5(5Z,8Z,11Z,14Z,17Z)-2-lysophosphatidylcholine (MNXM1091654) + Triacylglycerol (14:0/14:0/16:1(9Z)) (MNXM1094158) = Phosphatidylcholine(20:5(5Z,8Z,11Z,14Z,17Z)/16:1(9Z)) (MNXM1093795) + 1,2 ditetradecanoylglycerol (MNXM2902)
Not balanced or not checked.

The same reaction in each source database:
- BiGG PLDAGAT_MYRS_MYRS_HDE_PC_6_c (Phospholipid: diacylglycerol acyltransferase (14:0/14:0/16:1(9Z))): 1-20:5(5Z,8Z,11Z,14Z,17Z)-2-lysophosphatidylcholine + Triacylglycerol (14:0/14:0/16:1(9Z)) = 1,2-Diacyl-sn-glycerol (ditetradecanoyl, n-C14:0) + Phosphatidylcholine(20:5(5Z,8Z,11Z,14Z,17Z)/16:1(9Z))
